AMMECR1L: innate immunity interactions
Curated in InnateDB. Organism: Homo sapiens.

IKBKG interacts with AMMECR1L (physical association). protein array, PMID 20098747
Phosphorylation of AMMECR1L by SRPK1 (phosphorylation reaction; SRPK1 as enzyme, AMMECR1L as enzyme target). protein kinase assay, PMID 23602568